Caption: The mTor pathway illustrating two distinct complexes (mTORC1 and mTORC2). The pathway is stimulated by different growth factors. The mTORC2 activated Akt. Multiple cell functions are regulated by both mentioned complexes that are considered vital for cancer development. Also, in the figure different steps of the pathway that can be blocked by inhibitors are shown (; ).
Paper: Triple-Negative Breast Cancer: A Brief Review About Epidemiology, Risk Factors, Signaling Pathways, Treatment and Role of Artificial Intelligence. Nahlah Makki Almansour. Front Mol Biosci. 2022;9:836417. PMC8824427, F4
Pathway figure: Triple-Negative Breast Cancer: A Brief Review About Epidemiology, Risk Factors, Signaling Pathways, Treatment and Role of Artificial Intelligence
